MNXR204445: reaction in the MetaNetX namespace

Reaction: PMF (MNXM01) [side 1] + Clopidogrel Acyl-Beta-D-Glucuronide (MNXM1560577) [side 1] = PMF (MNXM01) [side 2] + Clopidogrel Acyl-Beta-D-Glucuronide (MNXM1560577) [side 2]
Mass and charge balanced. Transport between compartments.

The same reaction in each source database:
- VMH CLOBI_GLCt2: h [extracellular] + Clopidogrel Acyl-Beta-D-Glucuronide [extracellular] => h [cytosol] + Clopidogrel Acyl-Beta-D-Glucuronide [cytosol]
- VMH CLOBI_GLCt2pp: h [periplasm] + Clopidogrel Acyl-Beta-D-Glucuronide [periplasm] => h [cytosol] + Clopidogrel Acyl-Beta-D-Glucuronide [cytosol]
